Ortholog: chloride intracellular channel protein 2
KEGG ortholog K05022
Symbol: CLIC2

## Diseases
- X-linked syndromic intellectual developmental disorder (H00658)

## Functional classification
- KEGG Orthology (KO) > Brite Hierarchies > Protein families: signaling and cellular processes > Ion channels
- Ion channels > Chloride channels > Chloride channel, intracellular (CLIC)

## Genes in model organisms
- Homo sapiens (human): CLIC2
- Drosophila melanogaster (fruit fly): Clic
- Caenorhabditis elegans (nematode): exl-1, exc-4
- Rattus norvegicus (rat): Clic2
- Danio rerio (zebrafish): clic2

## Cross-references
- GO: 0005247
- TC: 1.A.12.1.5

## References
- Heiss NS and Poustka A. Genomic structure of a novel chloride channel gene, CLIC2, in Xq28. Genomics 45:224-8 (1997) PMID:9339381
